MNXR196630: reaction in the MetaNetX namespace

Reaction: C-glucosyl-2-hydroxyflavanone (MNXM1364794) = vitexin (MNXM732941) + H2O (WATER)
Mass and charge balanced.
Compounds:
- C-glucosyl-2-hydroxyflavanone (MNXM1364794; seedM:cpd23517), C21H21O11, charge -1, SMILES O=C(C=C([O-])C1=CC=C(O)C=C1)C1=C(O)C=C(O)C([C@@H]2O[C@H](CO)[C@@H](O)[C@H](O)[C@H]2O)=C1O
- vitexin (MNXM732941; chebi:57963), C21H19O10, charge -1, SMILES O=C1C=C(C2=CC=C(O)C=C2)OC2=C1C(O)=CC([O-])=C2[C@@H]1O[C@H](CO)[C@@H](O)[C@H](O)[C@H]1O
- H2O (WATER; mnx:WATER), H2O, charge 0, SMILES [H]O[H]

The same reaction in each source database:
- ModelSEED rxn42133: C-glucosyl-2-hydroxyflavanone = H2O + H+ + Vitexin
